MNXR169156: reaction in the MetaNetX namespace

Reaction: oxidized [electron-transfer flavoprotein] (MNXM1090203) + decanoyl-CoA (MNXM1092836) = reduced [electron-transfer flavoprotein] (MNXM1090204) + (2E)-decenoyl-CoA (MNXM1104631)
Not balanced or not checked.

The same reaction in each source database:
- Rhea 48176: decanoyl-CoA + oxidized [electron-transfer flavoprotein] + H(+) = (2E)-decenoyl-CoA + reduced [electron-transfer flavoprotein]
